Data on one enzyme class from the literature (BRENDA)
Reaction: (3S)-2,3-epoxy-2,3-dihydrosqualene = delta-amyrin

Substrates and products:
- (3S)-2,3-epoxy-2,3-dihydrosqualene -> delta-amyrin (product: the enzyme yields 48% delta-amyrin, 13% beta-amyrin, 18% alpha-amyrin, and 3% to 7% each of multiflorenol, C-taraxasterol, taraxasterol, and one unidentified triterpene alcohol isomer); Solanum lycopersicum [Wang 2011]

Source tissue:
- exocarp; Solanum lycopersicum [Wang 2011]
- leaf; Solanum lycopersicum [Wang 2011]

Cloning:
- expressed in Saccharomyces cerevisiae strain GIL77; Solanum lycopersicum [Wang 2011]

Enzyme: EC 5.4.99.55: delta-amyrin synthase.
Class: Isomerases > Intramolecular transferases > Transferring other groups
Synonyms: SlTTS2
MetaCyc pathways: pentacyclic triterpene biosynthesis
Protein:
- cultivars MicroTom, M82 and Ailsa Craig; Solanum lycopersicum [Wang 2011]
Names used:
- SlTTS2 (SlTTS2 is a multifunctional oxidosqualene cyclase enzyme catalyzing the formation of seven different triterpenoid isomers); Solanum lycopersicum [Wang 2011]

References:
[Wang 2011] Wang, Z.; Guhling, O.; Yao, R.; Li, F.; Yeats, T.H.; Rose, J.K.; Jetter, R. Two oxidosqualene cyclases responsible for biosynthesis of tomato fruit cuticular triterpenoids (2011), Plant Physiol., 155, 540-552.